Pathway figure: Glioblastoma: new therapeutic strategies to address cellular and genomic complexity
Paper: Glioblastoma: new therapeutic strategies to address cellular and genomic complexity. Xue Cai, et al. Oncotarget. 2018 Feb 6;9(10):9540-9554. PMC5823664, F1

Caption: DNA sequence alterations including gene mutation/deletion/amplification, gene fusion, and epigenetic modification as well as regulatory mutation result in activation of multiple signaling pathways, which contribute to GBM development. Traditional targeted therapies are using inhibitors targeting the signaling pathways. However, novel therapeutic strategies are signaling pathway independent. Gene therapy, immunotherapy, stem cell therapy and CRISPR/Cas9 technology aim to deliver a gene to produce toxicity to cancer cells or cause cancer cell apoptosis, enhance host immune responses, and correct the mutated genome, which consequently will reduce/cure GBM.
